Raf1 (Raf1 proto-oncogene, serine/threonine kinase)
Mus musculus, PhosphoSitePlus kinase-substrate dataset

Notation: residue and position, then seven residues on each side, with modifiable residues in lower case

Substrates (2):
- Bad (BCL2-associated agonist of cell death): S112 ETRsRHssyPAGtEE in Bcl-2_BAD (in vitro, human kinase)
- Raf1 (Raf1 proto-oncogene, serine/threonine kinase): S621 PKINRsAsEPsLHRA (in vivo)
